Exchange and demand reactions in Escherichia coli DH1
Subsystem of iECDH1ME8569_1439, a genome-scale metabolic model of Escherichia coli DH1. It holds 373 reactions.

Boundary reactions, extracellular space, leaves the system: Beta-Alanine; D-Alanine; 2-Oxoglutarate; D-Allose; D-Alanyl-D-alanine; Agmatine; N-Acetyl-D-glucosamine(anhydrous)N-Acetylmuramic acid; Allantoin; AMP; Arbutin; Adenosylcobalamin; Silver; L-Arabinose; Aerobactin minus Fe3; Aerobactin; L-Arginine; L-Ascorbate; L-Asparagine; Biotin; Butyrate (n-C4:0); Butanesulfonate; D-Glucose 1-phosphate; Sn-Glycero-3-phosphocholine; Sn-Glycero-3-phosphoethanolamine; Cobinamide; Cadmium; Cys Gly; N,N'-diacetylchitobiose; Glycerophosphoglycerol; Sn-Glycero-3-phospho-1-inositol; Glycerophosphoserine; D-Glucose 6-phosphate; D-Galactose; Beta D-Galactose; Alpha-D-Galactose 1-phosphate; D-Galactarate; D-Galactonate; L-Galactonate; Citrate; Chloramphenicol; CMP; Galactitol; D-Galacturonate; Core oligosaccharide lipid A; Core oligosaccharide lipid A diphosphate; Coprogen; Coprogen unloaded (no Fe(III)); L-Carnitine; D-Glucosamine; D-Glucosamine 6-phosphate; GDP; D-Carnitine; Cytosine; Cu+; Hydrogen cyanide; Cyanate; D-Cysteine; L-Cysteine; D-Gluconate; D-Glucarate; D-Glucuronate; D-Glucuronate 1-phosphate; L-Glutamine; L-Glutamate; Glycine; D-Glyceraldehyde; Glycine betaine; Cytidine; Deoxyadenosine; DAMP; Decanoate (n-C10:0); (R)-Glycerate; Glycerol 2-phosphate; DCMP; Deoxycytidine; Glycerol 3-phosphate; Dodecanoate (n-C12:0); Glycolate; (R)-Propane-1,2-diol; GMP; Guanosine; Oxidized glutathione; DGMP; Deoxyguanosine; Dihydroxyacetone; Reduced glutathione; GTP; DIMP C10H12N4O7P; Deoxyinosine; Dimethyl sulfide; Dimethyl sulfoxide; Dopamine; Doxorubicin; Guanine; Hydrogen; Hydrogen peroxide; Hydrogen sulfide; Hepta-acylated core oligosaccharide lipid A (E. coli); DTMP; DUMP; Deoxyuridine; Hepta-acylated KDO(2)-lipid (A); Hexadecanoate (n-C16:0); (S)-Propane-1,2-diol; Hexadecenoate (n-C16:1); Mercury charged 2; (enterobacterial common antigen)x4 core oligosaccharide lipid A; Phosphoethanolamine KDO(2)-lipid (A); Enterochelin; Ethanolamine; L-Histidine; L-Homoserine; Ethanesulfonate; 1,4-alpha-D-glucan; Ethanol; D-Fructose 6-phosphate; Hexanoate (n-C6:0); Hypoxanthine; Formaldehyde; 1,5-Diaminopentane; L-Idonate; L-Isoleucine; 2',3'-Cyclic AMP; Fe(III)dicitrate; Ferric 2,3-dihydroxybenzoylserine; Fe(III)hydroxamate; IMP; Indole; Myo-Inositol; Inosine; Fe(III)hydoxamate, unloaded; Ferrichrome; Ferrichrome minus Fe(III); KDO(2)-lipid IV(A); 2',3'-Cyclic CMP; D-Lactate; L-Lactate; Fe-enterobactin; Generic ferrioxamine-Fe-III; Ferroxamine minus Fe(3); Formate; Lactose; 2',3'-Cyclic GMP; L-Leucine; KDO(2)-lipid (A); D-Fructose; Fructoselysine; Cold adapted KDO(2)-lipid (A); D-Fructuronate; 2',3'-Cyclic UMP.

Boundary reactions, extracellular space, leaves the system: L-Fucose; Fumarate; Lipoate; L-Lysine; L-Lyxose; D-Malate; Fusidic acid; 2,3-diaminopropionate; Maltose; Maltohexaose; Maltopentaose; 2(alpha-D-Mannosyl)-D-glycerate; Melibiose; Methanol; D-Methionine; L-Methionine; Maltotriose; Maltotetraose; Meso-2,6-Diaminoheptanedioate; D-Mannose; D-Mannose 6-phosphate; L-methionine-R-sulfoxide; L-Methionine Sulfoxide; 2-Dehydro-3-deoxy-D-gluconate; Minocycline; Myo-Inositol hexakisphosphate; Trehalose; 3,4-Dihydroxyphenylacetaldehyde; L-Tryptophan; S-Methyl-L-methionine; 3 AMP; D-Mannitol; Thiosulfate; 3 CMP; Methanesulfonate; Tetradecanoate (n-C14:0); Tetradecenoate (n-C14:1); Nitrous oxide; Tetracycline; Nicotinate; Tyramine; L-Tyrosine; Phosphotyrosine; NMN; Nitric oxide; Nitrite; UDP-N-acetyl-D-glucosamine; UDP-N-acetyl-D-galactosamine; UDPglucose; Nitrate; Guanosine 3 phosphate; Novobiocin; (O16 antigen)x4 core oligosaccharide lipid A; Superoxide anion; UDPgalactose; UDP-D-glucuronate; UMP; Uracil; Octadecanoate (n-C18:0); Octadecenoate (n-C18:1); Urea; 3-hydroxycinnamic acid; Uridine; L-Valine; Octanoate (n-C8:0); Ornithine; Orotate; Xanthine; Xanthosine 5'-phosphate; Phenylacetaldehyde; 3-Hydroxypropanoate; Phenethylamine; Xanthosine; L-Phenylalanine; D-Xylose; L-Xylulose; Protoheme; (R)-Pantothenate; Propionate (n-C3:0); Propanal; 3-(3-hydroxy-phenyl)propionate; Phenylpropanoate; Phosphonate; L-Proline; L-Prolinylglycine; Psicoselysine; O-Phospho-L-serine; Putrescine; Pyridoxamine; Pyridoxal; 3 UMP; Pyridoxine; Quinate; Alpha-D-Ribose 5-phosphate; Rifampin; D-Ribose; L-Rhamnose; 4-Aminobutanoate; D-Sorbitol; D-Serine; 4-Hydroxyphenylacetaldehyde; L-Serine; Shikimate; Sulfur dioxide; Sulfite; Spermidine; Succinate; Sucrose; Sulfoacetate; D-tartrate; 5-Dehydro-D-gluconate; L-tartrate; Taurine; Thiocyanate; 5-Methylthio-D-ribose; Thiamin; L-Threonine; L-alanine-D-glutamate; L-Threonine O-3-phosphate; L-alanine-D-glutamate-meso-2,6-diaminoheptanedioate; Thymine; Thymidine; L-alanine-D-glutamate-meso-2,6-diaminoheptanedioate-D-alanine; Trimethylamine; Trimethylamine N-oxide; L-alanine-L-glutamate; Acetate; Acetoacetate; Acetaldehyde; N-Acetyl-D-galactosamine; N-Acetyl-D-galactosamine 1-phosphate; N-Acetyl-D-glucosamine; N-Acetyl-D-glucosamine 1-phosphate; N-Acetyl-D-mannosamine; N-Acetylmuramate; N-Acetylneuraminate; 4-Amino-4-deoxy-L-arabinose modified core oligosaccharide lipid A; O-Acetyl-L-serine; Adenine; Adenosine; L Cystine; 4-Hydroxyphenylacetate; 2-3-dihydroxybenzoylserine trimer-Fe-III; 4-Aminobenzoate; Deoxyribose; Ferrioxamine-B-fe; Salmochelin-S4-Fe-III; D-Glycerate 2-phosphate; Ferrioxamine-B; Tricarballylate.

Boundary reactions, extracellular space, leaves the system: Trithionate; 4-Hydroxy-L-threonine; Formamide; Ferrioxamine-E-fe; Ferrioxamine-E; Membrane LPS mixture; Salmochelin-SX; 2-Aminoethylphosphonate; Isocitrate; Phosphoenolpyruvate; 2-3-dihydroxybenzoylserine trimer; Tetrathionate; Salmochelin-S4; O-antigen-x20-core-oligosaccharide-lipid-A; Residual-atoms-of-reaction-DMBZIDSYN; Oxaloacetate; Salmochelin-S2-Fe-III; Salmochelin-S2; N Ribosylnicotinamide; Ferrioxamine-G; Aminoimidazole-riboside; 1-deoxy-D-xylulose; 3-Phospho-D-glycerate; Ferrioxamine-G-fe; Undecaprenyl diphosphate galactose-rhamnose-mannose-abequose; Diacetyl C4H6O2; D-Tagatose; Undecaprenyl diphosphate galactose-rhamnose-mannose-abequose-acetyl; Cellobiose; L-gulonate; R R 2 3 Butanediol C4H10O2; Ribitol; Benzoate; 1,3-Propanediol; D-Arabitol; Raffinose; Iron; KO-KDO-LIPID A; 3 Hydroxyphenylacetic acid; O6 antigen x4 core oligosaccharide lipid A; D Arabinose; 4 Hydroxyphenylacetic acid; 3 Nitrotyramine; 6 Aminopenicillanic acid; Penicillin G; Phenylacetic acid; Salicin; D Galactosamine.

Boundary reactions, extracellular space, both ways: Calcium; Cob(I)alamin; Chloride; CO2; Co2+; D-Glucose; Copper; H+; H2O; Fe2+; Iron (Fe3+); Potassium; Magnesium; Manganese; Molybdate; Sodium; Tungstate; Ammonium; Nickel; O2; Zinc; Phosphate; Selenate; Selenite; Sulfate.